MNXR102371: phospho-N-acetylmuramoyl-pentapeptide-transferase

Reaction: UMP (MNXM1104823) + Undecaprenyl-diphospho-N-acetylmuramoyl-L-alanyl-D-glutamyl-L-lysyl- D-alanyl-D-alanine (MNXM88515) = all-trans-undecaprenyl phosphate (MNXM1371451) + 3 H(+) (MNXM1) + UDP-N-acetyl-alpha-D-muramoyl-L-alanyl-gamma-D-glutamyl-L-lysyl-D-alanyl-D-alanine (MNXM730303)
Mass and charge balanced.
Compounds:
- UMP (MNXM1104823; chebi:57865), C9H11N2O9P, charge -2, SMILES O=C1C=CN([C@@H]2O[C@H](COP(=O)([O-])[O-])[C@@H](O)[C@H]2O)C(=O)N1
- Undecaprenyl-diphospho-N-acetylmuramoyl-L-alanyl-D-glutamyl-L-lysyl- D-alanyl-D-alanine (MNXM88515; sabiorkM:8238), C86H143N7O21P2, charge 0, SMILES CC(C)=CCC/C(C)=C/CC/C(C)=C/CC/C(C)=C/CC/C(C)=C/CC/C(C)=C/CC/C(C)=C/CC/C(C)=C/CC/C(C)=C/CC/C(C)=C/CC/C(C)=C/COP(=O)(O)OP(=O)(O)O[C@H]1O[C@H](CO)[C@@H](O)[C@H](OC(C)C(O)=N[C@@H](C)C(O)=N[C@H](CCC(=O)O)C(O)=N[C@@H](CCCCN)C(O)=N[C@H](C)C(O)=N[C@H](C)C(=O)O)[C@H]1N=C(C)O
- all-trans-undecaprenyl phosphate (MNXM1371451; chebi:57654), C55H89O4P, charge -2, SMILES CC(C)=CCC/C(C)=C/CC/C(C)=C/CC/C(C)=C/CC/C(C)=C/CC/C(C)=C/CC/C(C)=C/CC/C(C)=C/CC/C(C)=C/CC/C(C)=C/CC/C(C)=C/COP(=O)([O-])[O-]
- H(+) (MNXM1; mnx:PROTON), H, charge 1, SMILES [H+]
- UDP-N-acetyl-alpha-D-muramoyl-L-alanyl-gamma-D-glutamyl-L-lysyl-D-alanyl-D-alanine (MNXM730303; chebi:70758), C40H62N9O26P2, charge -3, SMILES CC(=O)N[C@H]1[C@@H](OP(=O)([O-])OP(=O)([O-])OC[C@H]2O[C@@H](N3C=CC(=O)NC3=O)[C@H](O)[C@@H]2O)O[C@H](CO)[C@@H](O)[C@@H]1O[C@H](C)C(=O)N[C@@H](C)C(=O)N[C@H](CCC(=O)N[C@@H](CCCC[NH3+])C(=O)N[C@H](C)C(=O)N[C@H](C)C(=O)[O-])C(=O)[O-]
EC numbers: 2.7.8.13 (phospho-N-acetylmuramoyl-pentapeptide-transferase)

The same reaction in each source database:
- SABIO-RK 5226: Undecaprenyl phosphate + UDP-N-acetylmuramoyl-L-alanyl-D-glutamyl-L-lysyl-D-alanyl-D-alanine = UMP + Undecaprenyl-diphospho-N-acetylmuramoyl-L-alanyl-D-glutamyl-L-lysyl- D-alanyl-D-alanine
